Protein lipoylation via endogenous pathway in Vibrio cholerae serotype O1 (strain ATCC 39315 / El Tor Inaba N16961)

Class: Protein modification

Sub-pathway: protein N(6)-(lipoyl)lysine from octanoyl-[acyl-carrier-protein]
Step 1 of 2: Octanoyltransferase, gene lipB (VC_0944), UniProt Q9KTF8, EC 2.3.1.181
  octanoyl-[ACP] + L-lysyl-[protein] = N(6)-octanoyl-L-lysyl-[protein] + holo-[ACP] + H(+) [RHEA:17665]
  Location: Cytoplasm
  Evidence for the pathway: by sequence model
Step 2 of 2: Lipoyl synthase, gene lipA (VC_0943), UniProt Q9KTF9, EC 2.8.1.8
  [[Fe-S] cluster scaffold protein carrying a second [4Fe-4S](2+) cluster] + N(6)-octanoyl-L-lysyl-[protein] + 2 oxidized [2Fe-2S]-[ferredoxin] + 2 S-adenosyl-L-methionine + 4 H(+) = [[Fe-S] cluster scaffold protein] + N(6)-[(R)-dihydrolipoyl]-L-lysyl-[protein] + 4 Fe(3+) + 2 hydrogen sulfide + 2 5'-deoxyadenosine + 2 L-methionine + 2 reduced [2Fe-2S]-[ferredoxin] [RHEA:16585]
  Cofactors: [4Fe-4S] cluster
  Location: Cytoplasm
  Function: Catalyzes the radical-mediated insertion of two sulfur atoms into the C-6 and C-8 positions of the octanoyl moiety bound to the lipoyl domains of lipoate-dependent enzymes, thereby converting the octanoylated domains into lipoylated derivatives.
  Evidence for the pathway: by sequence model
